Pathway: 1,6-anhydro-N-acetylmuramate degradation
Organism: Salmonella schwarzengrund (strain CVM19633)

Class: Amino-sugar metabolism

Member: Anhydro-N-acetylmuramic acid kinase, gene anmK (SeSA_A1543), UniProt B4TV05, EC 2.7.1.170
  1,6-anhydro-N-acetyl-beta-muramate + ATP + H2O = N-acetyl-D-muramate 6-phosphate + ADP + H(+) [RHEA:24952]
  Function: Catalyzes the specific phosphorylation of 1,6-anhydro-N-acetylmuramic acid (anhMurNAc) with the simultaneous cleavage of the 1,6-anhydro ring, generating MurNAc-6-P. Is required for the utilization of anhMurNAc either imported from the medium or derived from its own cell wall murein, and thus plays a role in cell wall recycling.
  Evidence for the pathway: by sequence model
Member: N-acetylmuramic acid 6-phosphate etherase, gene murQ (SeSA_A2814), UniProt B4TS04, EC 4.2.1.126
  N-acetyl-D-muramate 6-phosphate + H2O = N-acetyl-D-glucosamine 6-phosphate + (R)-lactate [RHEA:26410]
  Function: Specifically catalyzes the cleavage of the D-lactyl ether substituent of MurNAc 6-phosphate, producing GlcNAc 6-phosphate and D-lactate. Together with AnmK, is also required for the utilization of anhydro-N-acetylmuramic acid (anhMurNAc) either imported from the medium or derived from its own cell wall murein, and thus plays a role in cell wall recycling.
  Evidence for the pathway: by sequence model
